Schematic model for the interplay between Amh-Bmpr2a-Bmpr1bb pathway and gonadotropin signaling in controlling gonadal homeostasis
Genetic and functional characterization of AMH Signaling in Zebrafish - Evidence for Roles of Amh-Bmpr2a-Bmpr1bb Pathway in Controlling Gonadal Homeostasis. Yiming Yue, et al. PLoS Genet. 2026 Mar;22(3). PMC13095126, F11

In wild-type zebrafish, Amh signals through Bmpr2a and Bmpr1bb to activate Smad1/5/9 in granulosa cells. This pathway serves dual functions: it acts as a brake on gonadotropin (FSH/LH) signaling to prevent excessive stimulation of the ovary; meanwhile, it promotes germ cell differentiation (meiosis in males and early follicle progression in females). Loss of any component of this pathway (amh, bmpr2a, or bmpr1bb) removes the restraint on gonadotropin signaling, resulting in hyperactive gonadotropin action and consequent gonadal hypertrophy. At the same time, early follicle development is impaired, particularly at the PG-PV transition. The hypertrophic phenotype is fully reversed by simultaneous loss of gonadotropin receptors (fshr and lhcgr), producing hypotrophic ovaries (testes in males), confirming that the overgrowth is driven by unchecked gonadotropin activity

Automatic matches of the figure's words to Danio rerio gene names (unchecked): amh, fshr, lhcgr, bmpr2a, bmpr1bb
Automatic matches of the figure's words to Homo sapiens gene names (unchecked): AMH, FSHR, LHCGR
